Reaction: 2 H(+) (MNXM1) + 2 a reduced cytochrome c2 (MNXM5156) + H2O2 (MNXM732620) = 2 an oxidized cytochrome c2 (MNXM5155) + 2 H2O (WATER)
Mass and charge balanced.
Compounds:
- H(+) (MNXM1; mnx:PROTON), H, charge 1, SMILES [H+]
- a reduced cytochrome c2 (MNXM5156; metacycM:Reduced-cytochromes-c2), C34H32FeN4O4S2*2, charge -2, SMILES [*]SC(C)C1=C(C)C2=CC3=C(C(C)S[*])C(C)=C4C=C5C(C)=C(CCC(=O)[O-])C6=[N+]5[Fe-2]5(N7C(=CC1=[N+]25)C(C)=C(CCC(=O)[O-])C7=C6)N43
- H2O2 (MNXM732620; chebi:16240), H2O2, charge 0, SMILES [H]OO[H]
- an oxidized cytochrome c2 (MNXM5155; metacycM:Oxidized-cytochromes-c2), C34H32FeN4O4S2*2, charge -1, SMILES [*]SC(C)C1=C(C)C2=CC3=C(C(C)S[*])C(C)=C4C=C5C(C)=C(CCC(=O)[O-])C6=[N+]5[Fe-]5(N7C(=CC1=[N+]25)C(C)=C(CCC(=O)[O-])C7=C6)N43
- H2O (WATER; mnx:WATER), H2O, charge 0, SMILES [H]O[H]

The same reaction in each source database:
- SABIO-RK: H2O2 + 2 Ferrocytochrome c2 = 2 H2O + 2 Ferricytochrome c2

Names: cytochrome-c peroxidase
EC numbers: 1.11.1.5 (cytochrome-c peroxidase)
Source identifiers: SABIO-RK 10460
MetaNetX MNXR129737
